(Gal)1 (GlcNAc)2 (LFuc)2 (Neu5Ac)1
KEGG glycan G05602

Properties:
Mass: 1170.1
Composition: (Gal)1 (GlcNAc)2 (LFuc)2 (Neu5Ac)1

Cross-references:
CCSD
GlyTouCan: G53203KV
JCGGDB: JCGG-STR011782
